Organism: Homo sapiens

Regulation collected from pathway and interaction resources:
- PLK1 (Serine/threonine-protein kinase PLK1) activates [this gene product] [BioGRID, PhosphoSite, REACH, SIGNOR, Sparser, Wang, dbPTM, iPTMnet; PMID 19821153, 19053840, 19473992, 26872363, 22018829, 22852086, 24265276, 24667170, 26899266, 30862113, 33670160]
- BIRC6+RPS27A complex activates [this gene product] [SIGNOR; PMID 34199813]
- BIRC6+UBA52 complex activates [this gene product] [SIGNOR; PMID 34199813]
- BIRC6+UBB complex activates [this gene product] [SIGNOR; PMID 34199813]
- BIRC6+UBC complex activates [this gene product] [SIGNOR; PMID 34199813]
- RPS27A+UBE2A complex activates [this gene product] [SIGNOR; PMID 34199813]
- RPS27A+UBE2B complex activates [this gene product] [SIGNOR; PMID 34199813]
- RPS27A+UBE2C complex activates [this gene product] [SIGNOR; PMID 34199813]
- RPS27A+UBE2D1 complex activates [this gene product] [SIGNOR; PMID 34199813]
- RPS27A+UBE2D2 complex activates [this gene product] [SIGNOR; PMID 34199813]
- RPS27A+UBE2D3 complex activates [this gene product] [SIGNOR; PMID 34199813]
- RPS27A+UBE2D4 complex activates [this gene product] [SIGNOR; PMID 34199813]
- RPS27A+UBE2E1 complex activates [this gene product] [SIGNOR; PMID 34199813]
- RPS27A+UBE2E2 complex activates [this gene product] [SIGNOR; PMID 34199813]
- RPS27A+UBE2E3 complex activates [this gene product] [SIGNOR; PMID 34199813]
- RPS27A+UBE2G1 complex activates [this gene product] [SIGNOR; PMID 34199813]
- RPS27A+UBE2G2 complex activates [this gene product] [SIGNOR; PMID 34199813]
- RPS27A+UBE2H complex activates [this gene product] [SIGNOR; PMID 34199813]
- RPS27A+UBE2I complex activates [this gene product] [SIGNOR; PMID 34199813]
- RPS27A+UBE2J1 complex activates [this gene product] [SIGNOR; PMID 34199813]
- RPS27A+UBE2J2 complex activates [this gene product] [SIGNOR; PMID 34199813]
- RPS27A+UBE2K complex activates [this gene product] [SIGNOR; PMID 34199813]
- RPS27A+UBE2L3 complex activates [this gene product] [SIGNOR; PMID 34199813]
- RPS27A+UBE2L5 complex activates [this gene product] [SIGNOR; PMID 34199813]
- RPS27A+UBE2L6 complex activates [this gene product] [SIGNOR; PMID 34199813]
- RPS27A+UBE2M complex activates [this gene product] [SIGNOR; PMID 34199813]
- RPS27A+UBE2N complex activates [this gene product] [SIGNOR; PMID 34199813]
- RPS27A+UBE2NL complex activates [this gene product] [SIGNOR; PMID 34199813]
- RPS27A+UBE2Q1 complex activates [this gene product] [SIGNOR; PMID 34199813]
- RPS27A+UBE2Q2 complex activates [this gene product] [SIGNOR; PMID 34199813]
- RPS27A+UBE2R2 complex activates [this gene product] [SIGNOR; PMID 34199813]
- RPS27A+UBE2S complex activates [this gene product] [SIGNOR; PMID 34199813]
- RPS27A+UBE2T complex activates [this gene product] [SIGNOR; PMID 34199813]
- RPS27A+UBE2U complex activates [this gene product] [SIGNOR; PMID 34199813]
- RPS27A+UBE2V1 complex activates [this gene product] [SIGNOR; PMID 34199813]
- RPS27A+UBE2V2 complex activates [this gene product] [SIGNOR; PMID 34199813]
- RPS27A+UBE2W complex activates [this gene product] [SIGNOR; PMID 34199813]
- RPS27A+UBE2Z complex activates [this gene product] [SIGNOR; PMID 34199813]
- UBA52+UBE2A complex activates [this gene product] [SIGNOR; PMID 34199813]
- UBA52+UBE2B complex activates [this gene product] [SIGNOR; PMID 34199813]
- UBA52+UBE2C complex activates [this gene product] [SIGNOR; PMID 34199813]
- UBA52+UBE2D1 complex activates [this gene product] [SIGNOR; PMID 34199813]
- UBA52+UBE2D2 complex activates [this gene product] [SIGNOR; PMID 34199813]
- UBA52+UBE2D3 complex activates [this gene product] [SIGNOR; PMID 34199813]
- UBA52+UBE2D4 complex activates [this gene product] [SIGNOR; PMID 34199813]
- UBA52+UBE2E1 complex activates [this gene product] [SIGNOR; PMID 34199813]
- UBA52+UBE2E2 complex activates [this gene product] [SIGNOR; PMID 34199813]
- UBA52+UBE2E3 complex activates [this gene product] [SIGNOR; PMID 34199813]
- UBA52+UBE2G1 complex activates [this gene product] [SIGNOR; PMID 34199813]
- UBA52+UBE2G2 complex activates [this gene product] [SIGNOR; PMID 34199813]
- UBA52+UBE2H complex activates [this gene product] [SIGNOR; PMID 34199813]
- UBA52+UBE2I complex activates [this gene product] [SIGNOR; PMID 34199813]
- UBA52+UBE2J1 complex activates [this gene product] [SIGNOR; PMID 34199813]
- UBA52+UBE2J2 complex activates [this gene product] [SIGNOR; PMID 34199813]
- UBA52+UBE2K complex activates [this gene product] [SIGNOR; PMID 34199813]
- UBA52+UBE2L3 complex activates [this gene product] [SIGNOR; PMID 34199813]
- UBA52+UBE2L5 complex activates [this gene product] [SIGNOR; PMID 34199813]
- UBA52+UBE2L6 complex activates [this gene product] [SIGNOR; PMID 34199813]
- UBA52+UBE2M complex activates [this gene product] [SIGNOR; PMID 34199813]
- UBA52+UBE2N complex activates [this gene product] [SIGNOR; PMID 34199813]
- UBA52+UBE2NL complex activates [this gene product] [SIGNOR; PMID 34199813]
- UBA52+UBE2Q1 complex activates [this gene product] [SIGNOR; PMID 34199813]
- UBA52+UBE2Q2 complex activates [this gene product] [SIGNOR; PMID 34199813]
- UBA52+UBE2R2 complex activates [this gene product] [SIGNOR; PMID 34199813]
- UBA52+UBE2S complex activates [this gene product] [SIGNOR; PMID 34199813]
- UBA52+UBE2T complex activates [this gene product] [SIGNOR; PMID 34199813]
- UBA52+UBE2U complex activates [this gene product] [SIGNOR; PMID 34199813]
- UBA52+UBE2V1 complex activates [this gene product] [SIGNOR; PMID 34199813]
- UBA52+UBE2V2 complex activates [this gene product] [SIGNOR; PMID 34199813]
- UBA52+UBE2W complex activates [this gene product] [SIGNOR; PMID 34199813]
- UBA52+UBE2Z complex activates [this gene product] [SIGNOR; PMID 34199813]
- UBB+UBE2A complex activates [this gene product] [SIGNOR; PMID 34199813]
- UBB+UBE2B complex activates [this gene product] [SIGNOR; PMID 34199813]
- UBB+UBE2C complex activates [this gene product] [SIGNOR; PMID 34199813]
- UBB+UBE2D1 complex activates [this gene product] [SIGNOR; PMID 34199813]
- UBB+UBE2D2 complex activates [this gene product] [SIGNOR; PMID 34199813]
- UBB+UBE2D3 complex activates [this gene product] [SIGNOR; PMID 34199813]
- UBB+UBE2D4 complex activates [this gene product] [SIGNOR; PMID 34199813]
- UBB+UBE2E1 complex activates [this gene product] [SIGNOR; PMID 34199813]
- UBB+UBE2E2 complex activates [this gene product] [SIGNOR; PMID 34199813]
- UBB+UBE2E3 complex activates [this gene product] [SIGNOR; PMID 34199813]
- UBB+UBE2G1 complex activates [this gene product] [SIGNOR; PMID 34199813]
- UBB+UBE2G2 complex activates [this gene product] [SIGNOR; PMID 34199813]
- UBB+UBE2H complex activates [this gene product] [SIGNOR; PMID 34199813]
- UBB+UBE2I complex activates [this gene product] [SIGNOR; PMID 34199813]
- UBB+UBE2J1 complex activates [this gene product] [SIGNOR; PMID 34199813]
- UBB+UBE2J2 complex activates [this gene product] [SIGNOR; PMID 34199813]
- UBB+UBE2K complex activates [this gene product] [SIGNOR; PMID 34199813]
- UBB+UBE2L3 complex activates [this gene product] [SIGNOR; PMID 34199813]
- UBB+UBE2L5 complex activates [this gene product] [SIGNOR; PMID 34199813]
- UBB+UBE2L6 complex activates [this gene product] [SIGNOR; PMID 34199813]
- UBB+UBE2M complex activates [this gene product] [SIGNOR; PMID 34199813]
- UBB+UBE2N complex activates [this gene product] [SIGNOR; PMID 34199813]
- UBB+UBE2NL complex activates [this gene product] [SIGNOR; PMID 34199813]
- UBB+UBE2Q1 complex activates [this gene product] [SIGNOR; PMID 34199813]
- UBB+UBE2Q2 complex activates [this gene product] [SIGNOR; PMID 34199813]
- UBB+UBE2R2 complex activates [this gene product] [SIGNOR; PMID 34199813]
- UBB+UBE2S complex activates [this gene product] [SIGNOR; PMID 34199813]
- UBB+UBE2T complex activates [this gene product] [SIGNOR; PMID 34199813]
- UBB+UBE2U complex activates [this gene product] [SIGNOR; PMID 34199813]
- UBB+UBE2V1 complex activates [this gene product] [SIGNOR; PMID 34199813]
- UBB+UBE2V2 complex activates [this gene product] [SIGNOR; PMID 34199813]
- UBB+UBE2W complex activates [this gene product] [SIGNOR; PMID 34199813]
- UBB+UBE2Z complex activates [this gene product] [SIGNOR; PMID 34199813]
- UBC+UBE2A complex activates [this gene product] [SIGNOR; PMID 34199813]
- UBC+UBE2B complex activates [this gene product] [SIGNOR; PMID 34199813]
- UBC+UBE2C complex activates [this gene product] [SIGNOR; PMID 34199813]
- UBC+UBE2D1 complex activates [this gene product] [SIGNOR; PMID 34199813]
- UBC+UBE2D2 complex activates [this gene product] [SIGNOR; PMID 34199813]
- UBC+UBE2D3 complex activates [this gene product] [SIGNOR; PMID 34199813]
- UBC+UBE2D4 complex activates [this gene product] [SIGNOR; PMID 34199813]
- UBC+UBE2E1 complex activates [this gene product] [SIGNOR; PMID 34199813]
- UBC+UBE2E2 complex activates [this gene product] [SIGNOR; PMID 34199813]
- UBC+UBE2E3 complex activates [this gene product] [SIGNOR; PMID 34199813]
- UBC+UBE2G1 complex activates [this gene product] [SIGNOR; PMID 34199813]
- UBC+UBE2G2 complex activates [this gene product] [SIGNOR; PMID 34199813]
- UBC+UBE2H complex activates [this gene product] [SIGNOR; PMID 34199813]
- UBC+UBE2I complex activates [this gene product] [SIGNOR; PMID 34199813]
- UBC+UBE2J1 complex activates [this gene product] [SIGNOR; PMID 34199813]
- UBC+UBE2J2 complex activates [this gene product] [SIGNOR; PMID 34199813]
- UBC+UBE2K complex activates [this gene product] [SIGNOR; PMID 34199813]
- UBC+UBE2L3 complex activates [this gene product] [SIGNOR; PMID 34199813]
- UBC+UBE2L5 complex activates [this gene product] [SIGNOR; PMID 34199813]
- UBC+UBE2L6 complex activates [this gene product] [SIGNOR; PMID 34199813]
- UBC+UBE2M complex activates [this gene product] [SIGNOR; PMID 34199813]
- UBC+UBE2N complex activates [this gene product] [SIGNOR; PMID 34199813]
- UBC+UBE2NL complex activates [this gene product] [SIGNOR; PMID 34199813]
- UBC+UBE2Q1 complex activates [this gene product] [SIGNOR; PMID 34199813]
- UBC+UBE2Q2 complex activates [this gene product] [SIGNOR; PMID 34199813]
- UBC+UBE2R2 complex activates [this gene product] [SIGNOR; PMID 34199813]
- UBC+UBE2S complex activates [this gene product] [SIGNOR; PMID 34199813]
- UBC+UBE2T complex activates [this gene product] [SIGNOR; PMID 34199813]
- UBC+UBE2U complex activates [this gene product] [SIGNOR; PMID 34199813]
- UBC+UBE2V1 complex activates [this gene product] [SIGNOR; PMID 34199813]
- UBC+UBE2V2 complex activates [this gene product] [SIGNOR; PMID 34199813]
- UBC+UBE2W complex activates [this gene product] [SIGNOR; PMID 34199813]
- UBC+UBE2Z complex activates [this gene product] [SIGNOR; PMID 34199813]
- ESR1 (Estrogen receptor) regulates transcription of [this gene product] [HTRIdb; PMID 18414489]
- FOXP3 (Forkhead box protein P3) regulates transcription of [this gene product] [HTRIdb; PMID 20554955]
- hsa-miR-21 targets the mRNA of [this gene product] [miRTarBase; PMID 18829576]
- Phosphorylation at Ser718 by PLK1 [PhosphoSite, REACH, SIGNOR, Sparser, dbPTM; PMID 19473992, 19821153, 22018829, 22852086, 24265276, 24667170, 26899266, 30862113, 33670160]
- Binding partners, no direction known: CASP8 [HPRD, SPIKE; PMID 17290218]; SATB1 [HINT, Lit-BM-17; PMID 18408014, 20351170]; SNIP1 [HPRD, SPIKE; PMID 15231748]; TOP1 [BioGRID, HINT, HPRD, Lit-BM-17; PMID 17976381, 10352183, 20805487]; UBE2D1 [HINT, Lit-BM-17, SPIKE; PMID 15247280, 18077445, 19053840, 33961781, 19690564]; UBE2D3 [HINT, Lit-BM-17, SPIKE; PMID 15247280, 19690564]; UBE2I [HINT, HPRD, Lit-BM-17, SPIKE; PMID 14516784, 16122737, 16713569]

Intercellular roles and location: intracellular

Target: TOPORS
Identifier: Q9NS56
Protein name: E3 ubiquitin-protein ligase Topors